Reaction catalysed:
- dTDP-beta-L-4-epi-vancosamine + devancoaminyl-vancomycin = chloroorienticin B + dTDP + H(+)
Rhea reactions: dTDP-beta-L-4-epi-vancosamine + devancoaminyl-vancomycin = chloroorienticin B + dTDP + H(+) (RHEA:38591)
Pathways recorded on its proteins:
- Antibiotic biosynthesis; vancomycin biosynthesis (1)

Swiss-Prot proteins (1 in 1 organisms):
- Amycolatopsis orientalis (Nocardia orientalis): gtfA (P96558)

This is EC 2.4.1.311, dTDP-epi-vancosaminyltransferase.
Class: Transferases (EC 2.-.-.-) > Glycosyltransferases (EC 2.4.-.-) > Hexosyltransferases (EC 2.4.1.-)
Comments:
- The enzyme from the bacterium Amycolatopsis orientalis is involved in the biosynthesis of the glycopeptide antibiotic chloroeremomycin.
